Arabidopsis thaliana: enzymatic reactions outside pathways, EC 2.10

Source: AraCyc

Reactions:
- adenylyl-molybdopterin + molybdate + H+ <=> MoO2-molybdopterin cofactor + AMP + H2O (EC 2.10.1.1; RXN-8348)
   enzyme: molybdopterin hydrolase, encoded by cnx1 (AT5G20990); activated by Mg2+, Zn2+; inhibited by tungstate (competitive), sulfate (competitive); evidence: PMID 8528286, 16669776, 11148290, 16367968, 9990024, 1587808. Note: The insertion of molybdenum (Mo) into molybdopterin (MPT) generating the dioxyo form of molybdenum cofactor (moco) is catalyzed in plants by the two-domain protein Cnx1 [PMID 8528286]. The C-terminus of the enzyme (Cnx1G) first binds molybdopterin and forms the adenylated intermediate (MPT-AMP). Molybdopterin-AMP serves as matrix for the insertion of Mo catalyzed by the N-terminus of the enzyme (Cnx1E) [PMID 16669776]. This multifunctional enzyme in plants [PMID 11148290] [PMID 16367968] is homologues to the mammalian gephyrin [PMID 9990024] and two monofunctional proteins in E. coli (MoeA, MogA) [PMID 1587808] catalyzing the same step(s) in moco biosynthesis in those organisms.
